Reaction catalysed:
- an N(5)-acyl-L-ornithine ester + H2O = an N(5)-acyl-L-ornithine + an alcohol + H(+)
Rhea reactions: an N(5)-acyl-L-ornithine ester + H2O = an N(5)-acyl-L-ornithine + an alcohol + H(+) (RHEA:20165)

This is EC 3.1.1.48, fusarinine-C ornithinesterase.
Other names: ornithine esterase
Class: Hydrolases (EC 3.-.-.-) > Acting on ester bonds (EC 3.1.-.-) > Carboxylic ester hydrolases (EC 3.1.1.-)
Comments:
- Hydrolyzes the three ornithine ester bonds in fusarinine C.
- Also acts on N(5)-dinitrophenyl-L-ornithine methyl ester.
